Deguelin
KEGG compound C10417

Properties:
* Formula: C23H22O6
* Exact mass: 394.1416
* Mol weight: 394.42

Classification:
* Lipids > PK  Polyketides > PK12 Flavonoids > PK1206 Rotenoid flavonoids
* Phytochemical compounds > Flavonoids > Isoflavonoids > Rotenones

Cross-references:
* CAS: 522-17-8
* PubChem: 12603
* ChEBI: 4357
* LIPIDMAPS: LMPK12060019
* KNApSAcK: C00002522
* J-GLOBAL: J6.618D
